Curated chemical-gene interactions, Comparative Toxicogenomics Database
Organism: Homo sapiens

The compound results in increased expression of mRNA:
- CASP3 (PMID 30738890)

The compound results in increased secretion of protein:
- CXCL8 (PMID 30738890)

Interactions in context:
- [the compound co-treated with Triacetin] results in decreased expression of BCL2 mRNA (PMID 30738890)
- [Vehicle Emissions co-treated with the compound] results in decreased expression of BCL2 mRNA (PMID 30738890)
- [the compound co-treated with Triacetin] results in decreased expression of CASP3 mRNA (PMID 30738890)
- the compound inhibits the reaction [Vehicle Emissions results in decreased expression of CASP3 mRNA] (PMID 30738890)
- [the compound co-treated with Triacetin] results in increased secretion of CXCL8 protein (PMID 30738890)
- [the compound co-treated with Triacetin] affects the expression of CYP1A1 mRNA (PMID 30738890)
- [the compound co-treated with Triacetin] affects the expression of HMOX1 mRNA (PMID 30738890)
- the compound inhibits the reaction [Vehicle Emissions results in decreased expression of HMOX1 mRNA] (PMID 30738890)
- [Vehicle Emissions co-treated with the compound] results in increased expression of HMOX1 mRNA (PMID 30738890)

Effects on cell and tissue processes:
- [the compound co-treated with Triacetin] results in increased cell death, in Bronchi, Epithelial Cells, Cells, Cultured (PMID 30738890)
- the compound results in increased cell death, in Bronchi, Epithelial Cells, Cells, Cultured (PMID 30738890)
- [Vehicle Emissions co-treated with the compound] results in increased cell death, in Bronchi, Epithelial Cells, Cells, Cultured (PMID 30738890)
- the compound results in increased DNA modification, in A549 Cells (PMID 28457874)
- [the compound results in increased DNA modification] which results in increased abundance of 8-Hydroxy-2'-Deoxyguanosine, in A549 Cells (PMID 28457874)
- the compound results in increased positive regulation of response to DNA damage stimulus, in A549 Cells (PMID 28457874)
- [the compound results in increased positive regulation of response to DNA damage stimulus] which results in increased expression of H2AX protein modified form, in A549 Cells (PMID 28457874)

Compound: Biofuels (MeSH D056804)
